Regulator: CDK11A
Type: protein
Organism: Homo sapiens
Identifier: Q9UQ88
Protein name: Cyclin-dependent kinase 11A

Targets:
CDK11A is a component of CyclinD3/CDK11A (complex). PMID 12082095
CDK11A up-regulates CDK11B by phosphorylation at Thr726. PMID 21078675
CDK11A up-regulates the activity of PAK1 by phosphorylation at Ser174. PMID 19520772
CDK11A destabilizes SPDEF by phosphorylation at Ser238, Ser242, Ser243. PMID 26885618